Regulated entity: ACTR2
Type: protein
Organism: Homo sapiens
Identifier: P61160
Protein name: Actin-related protein 2

Curated causal relations that act on it:
BMP7 (Bone morphogenetic protein 7) up-regulates ACTR2 by binding.
  Evidence (PMID 16446785; Homo sapiens): The two ligands induce the formation of two ligand-receptor complexes, cbmp7 (blue) and ctgf-b (red), that share the type i receptor alk2

GDF11 (Growth/differentiation factor 11) up-regulates ACTR2 by binding.
  Evidence (PMID 16446785; Homo sapiens): Here we demonstrate using genetic and biochemical studies that actriib and its subfamily receptor, actriia, cooperatively mediate the gdf11 signal in patterning the axial vertebrae, and that gdf11 binds to both actriia and actriib, and induces phosphorylation of smad2.